Pathway figure: CD27 signaling on chronic myelogenous leukemia stem cells activates Wnt target genes and promotes disease progression
Paper: CD27 signaling on chronic myelogenous leukemia stem cells activates Wnt target genes and promotes disease progression. Christian Schürch, et al. J Clin Invest. 2012 Feb 1;122(2):624-638. PMC3266773, Figure 10
Text mining of the figure suggests these Homo sapiens genes: CD70, CD27, TRAF2, TNIK, CTNNB1, BCR, VEGFA, RUNX1, LEF1

Caption: Binding of Wnt proteins to FZD leads to activation of β-catenin in the cytoplasm. Subsequently, TNIK binds to active β-catenin and this complex is recruited to the nucleus, where TNIK directly phosphorylates Tcf, converting the Tcf/Lef-complex from a transcriptional repressor into a transcriptional activator of Wnt target genes. In CML, the Wnt signaling pathway is constantly activated by BCR/ABL-mediated tyrosine phosphorylation of active β-catenin, resulting in enhanced stability and leading to pathological LSC proliferation/differentiation. CD27 signaling leads to recruitment of TRAF2 and subsequent activation of TNIK, promoting nuclear translocation of the active β-catenin/TNIK complex. Thereby, CD27 signaling contributes to increased transcription of Wnt target genes.
